Ras-responsive element-binding protein 1 (gene RREB1, UniProt Q92766, HMDBP10918, locus 6p25); also called Finger protein in nuclear bodies, RREB-1, Raf-responsive zinc finger protein LZ321, Zep-1, Zinc finger motif enhancer-binding protein 1

Organism: Homo sapiens
Location: Nucleus speckle
General function: Involved in zinc ion binding
Specific function: Transcription factor that binds specifically to the RAS- responsive elements (RRE) of gene promoters. May be involved in Ras/Raf-mediated cell differentiation by enhancing calcitonin expression. Represses the angiotensinogen gene. Negatively regulates the transcriptional activity of AR. Potentiates the transcriptional activity of NEUROD1
Domains: zf-C2H2 (PF00096)

Associated metabolites:
Zinc; Angiotensinogen; Calcitonin

Gene Ontology:
Component: intracellular; cell part
Function: cation binding; ion binding; metal ion binding; nucleic acid binding; binding; transition metal ion binding; zinc ion binding

References:
PMID 14574404, PMID 15489334, PMID 18669648, PMID 19690332, PMID 15302935, PMID 19413330, PMID 17525332, PMID 17550981, PMID 9305772, PMID 15067362, PMID 8816445, PMID 10390538, PMID 12482979